Signaling Pathways Involved in Diabetic Renal Fibrosis
Signaling Pathways Involved in Diabetic Renal Fibrosis. Yuqing Zhang, et al. Front Cell Dev Biol. 2021;9:696542. PMC8314387, F3

Cross-talks among signaling pathways. (A) PI3K/Akt signaling pathway: PI3K is activated to transform PIP2 into PIP3, which promotes the accumulation of Akt with the assistance of PDK1 at the plasma membrane. Activated Akt then translocates into nucleus to exert its biological function. (B) JAK/STAT signaling pathway: The signaling cascade of JAK/STAT signaling pathway including JAK activation, tyrosine phosphorylation, and STAT recruiting. Then, the STAT is transported to nucleus to regulate gene transcription. (C) TGF-β/Smad signaling pathway: Activated TGF-β binds to its receptors and thus phosphorylates Smad2 and Smad3. Smad2/3 then forms an oligomeric complex with Smad4, which translocates into the nucleus to regulate the transcription of target genes. (D) Wnt/β-catenin signaling pathway: The Wnt binds to the frizzled receptor, which works together with the LRP5 and LRP6 co-receptors to inhibit the ubiquitination of destruction complex. Therefore, the degradation activity of β-catenin is limited, causing the accumulation of β-catenin, which translocates from the cytoplasm to the nucleus to regulate the transcription. (E) Notch signaling pathway: Upon the combination of the receptor Notch, and the ligand JAG and DL, Notch transforms to the activated form NICD, which enters the nucleus to regulate the expression of downstream targets. (F) TGF-β directly activates PI3K and subsequently stimulates Akt production. (G) TGF-β can activate both JAK and STAT, and the activation of JAK subsequently stimulates the phosphorylation of STAT3. (H) The activation of the TGF-β/Smad pathway stimulates MAPK, while MAPK directly induces the phosphorylation of the linker of Smad3, thereby promoting the transcriptional activity of Smad. Extracellular MAPK activation can stimulate latent TGF-β in mesangial cells via TSP-1 or AP-1. (I) TGF-β pathway activates Wnt pathway by downregulating the level of Wnt antagonist DKK1. β-catenin can bind with Smad3, promoting the transcription of Smads. (J) TGF-β pathway upregulates the ligand of Notch, such as JAG, to transform Notch to NICD. NICD can interact directly with Smad3, which is enhanced by TGF-β administration. PI3K, phosphoinositide 3-kinase; PIP2, phosphatidylinositol 4,5-biphosphate; PIP3, phosphatidylinositol 3,4,5-triphosphate; PDK1, 3-phosphoinositide-dependent protein kinase 1; JAK, Janus kinase; STAT, signal transducer and activator of transcription; LRP, low-density lipoprotein receptor-related proteins; NICD, notch intracellular domain; TSP-1, thrombospondin-1; AP-1, activator protein 1; DKK-1, Dickkopf-1.

Possible Homo sapiens genes, matched automatically to the figure's text: PDK1, SMAD2, SMAD3, CTNNB1
Possible Mus musculus genes, matched automatically to the figure's text: Pdk1, Smad2, Smad3, ap, Apk, Ctnnb1, Dkk1, hs
